Relations of Homo sapiens MAGEB6B in Comparative Toxicogenomics Database, through Pathway Commons

MAGEB6B is affected by Resveratrol [PMID 23557933].